Mechanisms linking common pulmonary diseases to AD
Acupuncture Modulation of the Lung–Brain Axis in Alzheimer’s Disease: Mechanisms and Therapeutic Perspectives. Jiaxing Zou, et al. Brain Sci. 2025 Oct;15(10). PMC12563981, F4

Potential mechanisms linking common pulmonary diseases to AD. COPD may contribute to cerebral pathology through multiple mechanisms, including increased ROS, neuroinflammation, lipid metabolism disorders, mTOR pathway activation, DNA damage, mitochondrial dysfunction, and activation of the TLR4/NF-κB pathway. Asthma potentially impacts the brain via significant oxidative stress and the release of inflammatory mediators such as IL-6, IL-8, TNF-α, IL-4, IL-5, and IL-13. OSA could influence brain function through mechanisms such as accumulation of Aβ42 and tau protein, chronic hypoxia, neuronal damage, metabolic disorders, and dysregulation of miRNAs including miR-132-5p and miR-137-5p. Infectious pulmonary diseases (e.g., non-pneumonia, NP) may induce or exacerbate AD via pathways involving neuroinflammation, LPS-mediated effects, and aberrant expression of AD-related genes

Possible Homo sapiens genes, matched automatically to the figure's text: COPD, TLR4, MTOR
